Possible Homo sapiens genes, matched automatically to the figure's text: BAX, BCL2, PTEN, MTOR

Caption: An overview of PI3K/Akt Pathway Cascade
Paper: Regulation of ferroptosis by PI3K/Akt signaling pathway: a promising therapeutic axis in cancer. Hua Su, et al. Front Cell Dev Biol. 2024;12(NA). PMC10982379, F2
Pathway figure: Ferroptosis by PI3K/Akt signaling pathway: a promising therapeutic axis in cancer
